Organism: Homo sapiens
Type: enzyme
EC: 5.4.2.11, 5.4.2.4
General function: Involved in catalytic activity
Domains: PGAM (PF00300)

## Reactions
3-Phosphoglyceric acid = 2-Phospho-D-glyceric acid (experimental data; R01518)
2-Phospho-D-glyceric acid = 3-Phosphoglyceric acid (experimental data; R01518)
Glyceric acid 1,3-biphosphate = 2,3-Diphosphoglyceric acid (experimental data)

## Associated metabolites
2-Phosphoglyceric acid; 2,3-Diphosphoglyceric acid; 2-Phospho-D-glyceric acid; 3-Phosphoglyceric acid; Glyceric acid 1,3-biphosphate; Water; Phosphate

## Pathways
Glycine, serine and threonine metabolism (map00260); Glycolysis / Gluconeogenesis (map00010)

## Gene Ontology
Biological process: glycolysis
Function: catalytic activity; intramolecular transferase activity, phosphotransferases; intramolecular transferase activity; isomerase activity
Molecular function: bisphosphoglycerate 2-phosphatase activity; bisphosphoglycerate mutase activity; phosphoglycerate mutase activity
Process: metabolic process; small molecule metabolic process; alcohol metabolic process; monosaccharide metabolic process; hexose metabolic process; glucose metabolic process; physiological process; metabolism; glucose catabolic process; glycolysis; cellular metabolism; alcohol metabolism; monosaccharide metabolism; hexose metabolism; glucose metabolism; glucose catabolism

## References
PMID 19608861, PMID 18669648, PMID 16916647, PMID 15772651, PMID 18083107, PMID 19534553, PMID 11961099, PMID 16201836

Protein: Probable phosphoglycerate mutase 4 (gene PGAM4, UniProt Q8N0Y7, HMDBP00268, locus Xq13)